MNXR170121: reaction in the MetaNetX namespace

Reaction: sn-glycerol 3-phosphocholine (MNXM1369256) + H(+) (MNXM1) + (15R)-hydroxy-(5Z,8Z,11Z,13E)-eicosatetraenoate (MNXM734295) = 2-[(15R)-hydroxy-(5Z,8Z,11Z,13E)-eicosatetraenoyl]-sn-glycero-3-phosphocholine (MNXM745322) + H2O (WATER)
Mass and charge balanced.
Compounds:
- sn-glycerol 3-phosphocholine (MNXM1369256; chebi:16870), C8H20NO6P, charge 0, SMILES C[N+](C)(C)CCOP(=O)([O-])OC[C@H](O)CO
- H(+) (MNXM1; mnx:PROTON), H, charge 1, SMILES [H+]
- (15R)-hydroxy-(5Z,8Z,11Z,13E)-eicosatetraenoate (MNXM734295; chebi:78837), C20H31O3, charge -1, SMILES CCCCC[C@@H](O)/C=C/C=C\C/C=C\C/C=C\CCCC(=O)[O-]
- 2-[(15R)-hydroxy-(5Z,8Z,11Z,13E)-eicosatetraenoyl]-sn-glycero-3-phosphocholine (MNXM745322; chebi:137583), C28H50NO8P, charge 0, SMILES CCCCC[C@@H](O)/C=C/C=C\C/C=C\C/C=C\CCCC(=O)O[C@H](CO)COP(=O)([O-])OCC[N+](C)(C)C
- H2O (WATER; mnx:WATER), H2O, charge 0, SMILES [H]O[H]

The same reaction in each source database:
- Rhea 53696: 2-[(15R)-hydroxy-(5Z,8Z,11Z,13E)-eicosatetraenoyl]-sn-glycero-3-phosphocholine + H2O = (15R)-hydroxy-(5Z,8Z,11Z,13E)-eicosatetraenoate + sn-glycerol 3-phosphocholine + H(+)
